1,4-bis(2-(3,5-dichloropyridyloxy))benzene (part 4 of 4)
Mus musculus, Comparative Toxicogenomics Database, MeSH C028474

- NR1I3 protein promotes the reaction [1,4-bis(2-(3,5-dichloropyridyloxy))benzene results in decreased expression of MT2 mRNA] (PMID 19850644)
- [1,4-bis(2-(3,5-dichloropyridyloxy))benzene co-treated with Pregnenolone Carbonitrile] results in increased expression of MTBP mRNA (PMID 23626729)
- NR1I3 protein promotes the reaction [1,4-bis(2-(3,5-dichloropyridyloxy))benzene results in increased expression of MVK mRNA] (PMID 22698814)
- NR1I3 protein affects the reaction [1,4-bis(2-(3,5-dichloropyridyloxy))benzene results in increased expression of MYC mRNA] (PMID 30102401)
- NR1I3 protein promotes the reaction [1,4-bis(2-(3,5-dichloropyridyloxy))benzene results in increased expression of MYC mRNA] (PMID 22698814)
- NR1I3 protein promotes the reaction [1,4-bis(2-(3,5-dichloropyridyloxy))benzene results in increased expression of MYLK mRNA] (PMID 22698814)
- 1,4-bis(2-(3,5-dichloropyridyloxy))benzene inhibits the reaction [Androstenedione inhibits the reaction [NR1I3 protein binds to NCOA1 protein]] (PMID 18692084)
- 1,4-bis(2-(3,5-dichloropyridyloxy))benzene promotes the reaction [NR1I3 protein binds to NCOA1 protein] (PMID 15272053, 18692084, 23015691)
- 1,4-bis(2-(3,5-dichloropyridyloxy))benzene promotes the reaction [NR1I3 protein modified form binds to NCOA1 protein] (PMID 18973326)
- NR1I3 protein promotes the reaction [1,4-bis(2-(3,5-dichloropyridyloxy))benzene results in increased expression of NDRG1 mRNA] (PMID 19850644)
- [1,4-bis(2-(3,5-dichloropyridyloxy))benzene co-treated with Pregnenolone Carbonitrile] results in increased expression of NEK2 mRNA (PMID 23626729)
- NR1I3 gene mutant form inhibits the reaction [1,4-bis(2-(3,5-dichloropyridyloxy))benzene results in increased activity of NFE2L2 protein] (PMID 30203046)
- 1,4-bis(2-(3,5-dichloropyridyloxy))benzene inhibits the reaction [Lithocholic Acid inhibits the reaction [NR1I3 protein results in increased expression of NR1H4 mRNA]] (PMID 19196849)
- 1,4-bis(2-(3,5-dichloropyridyloxy))benzene affects the localization of and results in increased activity of NR1I3 protein (PMID 26171734)
- 1,4-bis(2-(3,5-dichloropyridyloxy))benzene affects the reaction [NR1I3 affects the susceptibility to Zoxazolamine] (PMID 19041682)
- [1,4-bis(2-(3,5-dichloropyridyloxy))benzene binds to and affects the activity of NR1I3 protein] which affects the secretion of and affects the abundance of muricholic acid (PMID 26984780)
- [1,4-bis(2-(3,5-dichloropyridyloxy))benzene binds to and affects the activity of NR1I3 protein] which results in decreased abundance of Taurocholic Acid (PMID 26984780)
- 1,4-bis(2-(3,5-dichloropyridyloxy))benzene binds to and results in increased activity of and affects the localization of NR1I3 protein (PMID 28903501)
- 1,4-bis(2-(3,5-dichloropyridyloxy))benzene binds to and results in increased activity of NR1I3 protein (PMID 15004031, 15272053, 15802384)
- [1,4-bis(2-(3,5-dichloropyridyloxy))benzene co-treated with NR1I3 protein mutant form] affects the expression of SLC47A1 mRNA (PMID 22496397)
- [1,4-bis(2-(3,5-dichloropyridyloxy))benzene co-treated with NR1I3 protein mutant form] results in decreased expression of UGT2B1 mRNA (PMID 22496397)
- 1,4-bis(2-(3,5-dichloropyridyloxy))benzene inhibits the reaction [androst-16-en-3-ol results in decreased activity of NR1I3 protein] (PMID 20361990)
- 1,4-bis(2-(3,5-dichloropyridyloxy))benzene inhibits the reaction [androstan-3-ol binds to and results in decreased activity of NR1I3 protein] (PMID 18832183)
- 1,4-bis(2-(3,5-dichloropyridyloxy))benzene inhibits the reaction [androstan-3-ol results in decreased activity of NR1I3 protein alternative form] (PMID 21778469)
- 1,4-bis(2-(3,5-dichloropyridyloxy))benzene inhibits the reaction [Androstane-3,17-diol binds to and results in decreased activity of NR1I3 protein] (PMID 18832183)
- 1,4-bis(2-(3,5-dichloropyridyloxy))benzene inhibits the reaction [Androstenedione results in decreased activity of NR1I3 protein] (PMID 18692084)
- 1,4-bis(2-(3,5-dichloropyridyloxy))benzene inhibits the reaction [[Androstenols results in decreased activity of NR1I3 protein] which results in decreased expression of SULT2A1 mRNA] (PMID 14742670)
- 1,4-bis(2-(3,5-dichloropyridyloxy))benzene inhibits the reaction [Imidazoles results in decreased activity of NR1I3 protein alternative form] (PMID 21778469)
- 1,4-bis(2-(3,5-dichloropyridyloxy))benzene inhibits the reaction [KN 62 results in decreased activity of NR1I3 protein] (PMID 11075820)
- 1,4-bis(2-(3,5-dichloropyridyloxy))benzene inhibits the reaction [tetrahydrogestrinone binds to and results in decreased activity of NR1I3 protein] (PMID 18832183)
- 1,4-bis(2-(3,5-dichloropyridyloxy))benzene promotes the reaction [Lithocholic Acid affects the localization of and results in increased activity of NR1I3 protein] (PMID 19433268)
- [1,4-bis(2-(3,5-dichloropyridyloxy))benzene results in increased activity of NR1I3 protein] which results in decreased susceptibility to Lithocholic Acid (PMID 19196849)
- [1,4-bis(2-(3,5-dichloropyridyloxy))benzene results in increased activity of NR1I3 protein] which results in increased abundance of Cholesterol (PMID 22101211)
- [1,4-bis(2-(3,5-dichloropyridyloxy))benzene results in increased activity of NR1I3 protein] which results in increased expression of PAPSS2 mRNA (PMID 14742670, 22496397)
- [1,4-bis(2-(3,5-dichloropyridyloxy))benzene results in increased activity of NR1I3 protein] which results in increased expression of SULT1E1 mRNA (PMID 22496397)
- [1,4-bis(2-(3,5-dichloropyridyloxy))benzene results in increased activity of NR1I3 protein] which results in increased expression of SULT2A1 mRNA (PMID 14742670)
- [1,4-bis(2-(3,5-dichloropyridyloxy))benzene results in increased activity of NR1I3 protein] which results in increased expression of SULT3A1 mRNA (PMID 22496397)
- [1,4-bis(2-(3,5-dichloropyridyloxy))benzene results in increased activity of NR1I3 protein] which results in increased expression of SULT5A1 mRNA (PMID 22496397)
- [1,4-bis(2-(3,5-dichloropyridyloxy))benzene results in increased activity of NR1I3 protein] which results in increased expression of UGT1A1 mRNA (PMID 22496397)
- [1,4-bis(2-(3,5-dichloropyridyloxy))benzene results in increased activity of NR1I3 protein] which results in increased expression of UGT2B34 mRNA (PMID 22496397)
- [1,4-bis(2-(3,5-dichloropyridyloxy))benzene results in increased activity of NR1I3 protein] which results in increased susceptibility to Cobicistat (PMID 33629115)
- 1,4-bis(2-(3,5-dichloropyridyloxy))benzene results in increased activity of [RXRA protein binds to NR1I3 protein] (PMID 19686701)
- 1,4-bis(2-(3,5-dichloropyridyloxy))benzene results in increased expression of and results in increased activity of NR1I3 protein (PMID 38710495)
- androstan-3-ol inhibits the reaction [1,4-bis(2-(3,5-dichloropyridyloxy))benzene results in increased activity of NR1I3 protein alternative form] (PMID 21778469)
- Androstanols inhibits the reaction [1,4-bis(2-(3,5-dichloropyridyloxy))benzene results in increased expression of NR1I3 mRNA] (PMID 12807759)
- Androstenols inhibits the reaction [1,4-bis(2-(3,5-dichloropyridyloxy))benzene results in increased expression of NR1I3 mRNA] (PMID 31170421)
- Imidazoles inhibits the reaction [1,4-bis(2-(3,5-dichloropyridyloxy))benzene results in increased activity of NR1I3 protein alternative form] (PMID 21778469)
- Ketoconazole inhibits the reaction [1,4-bis(2-(3,5-dichloropyridyloxy))benzene results in increased activity of NR1I3 protein] (PMID 16819505)
- norbolethone inhibits the reaction [1,4-bis(2-(3,5-dichloropyridyloxy))benzene binds to and results in increased activity of NR1I3 protein] (PMID 18832183)
- NR1I3 gene mutant form inhibits the reaction [1,4-bis(2-(3,5-dichloropyridyloxy))benzene results in increased expression of and affects the localization of YAP1 protein] (PMID 38128062)
- NR1I3 protein affects the reaction [1,4-bis(2-(3,5-dichloropyridyloxy))benzene results in decreased expression of PCK1 mRNA] (PMID 27180240)
- NR1I3 protein affects the reaction [1,4-bis(2-(3,5-dichloropyridyloxy))benzene results in decreased expression of PON1 mRNA] (PMID 22653878)
- NR1I3 protein affects the reaction [1,4-bis(2-(3,5-dichloropyridyloxy))benzene results in decreased expression of SLCO1A1 mRNA] (PMID 22496397)
- NR1I3 protein affects the reaction [1,4-bis(2-(3,5-dichloropyridyloxy))benzene results in decreased expression of UGT2A3 mRNA] (PMID 22496397)
- NR1I3 protein affects the reaction [1,4-bis(2-(3,5-dichloropyridyloxy))benzene results in decreased susceptibility to Zoxazolamine] (PMID 17483497)
- NR1I3 protein affects the reaction [1,4-bis(2-(3,5-dichloropyridyloxy))benzene results in increased expression of PAPSS2 mRNA] (PMID 22496397)
- NR1I3 protein affects the reaction [1,4-bis(2-(3,5-dichloropyridyloxy))benzene results in increased expression of PNPLA3 mRNA] (PMID 27180240)
- NR1I3 protein affects the reaction [1,4-bis(2-(3,5-dichloropyridyloxy))benzene results in increased expression of PNPLA5 mRNA] (PMID 27180240)
- NR1I3 protein affects the reaction [1,4-bis(2-(3,5-dichloropyridyloxy))benzene results in increased expression of PRKAR2A mRNA] (PMID 30102401)
- NR1I3 protein affects the reaction [1,4-bis(2-(3,5-dichloropyridyloxy))benzene results in increased expression of RAN mRNA] (PMID 30102401)
- NR1I3 protein affects the reaction [1,4-bis(2-(3,5-dichloropyridyloxy))benzene results in increased expression of SULT1E1 mRNA] (PMID 22496397)
- NR1I3 protein affects the reaction [1,4-bis(2-(3,5-dichloropyridyloxy))benzene results in increased expression of SULT2A2 mRNA] (PMID 22496397)
- NR1I3 protein affects the reaction [1,4-bis(2-(3,5-dichloropyridyloxy))benzene results in increased expression of SULT3A1 mRNA] (PMID 22496397)
- NR1I3 protein affects the reaction [1,4-bis(2-(3,5-dichloropyridyloxy))benzene results in increased expression of SULT5A1 mRNA] (PMID 22496397)
- NR1I3 protein affects the reaction [1,4-bis(2-(3,5-dichloropyridyloxy))benzene results in increased expression of THRSP mRNA] (PMID 27180240)
- NR1I3 protein affects the reaction [1,4-bis(2-(3,5-dichloropyridyloxy))benzene results in increased expression of UGT1A1 mRNA] (PMID 22496397)
- NR1I3 protein affects the reaction [1,4-bis(2-(3,5-dichloropyridyloxy))benzene results in increased expression of UGT2B34 mRNA] (PMID 22496397)
- NR1I3 protein affects the reaction [1,4-bis(2-(3,5-dichloropyridyloxy))benzene results in increased expression of UGT2B35 mRNA] (PMID 22496397)
- NR1I3 protein affects the reaction [1,4-bis(2-(3,5-dichloropyridyloxy))benzene results in increased expression of UGT2B36 mRNA] (PMID 22496397)
- NR1I3 protein affects the susceptibility to 1,4-bis(2-(3,5-dichloropyridyloxy))benzene (PMID 22429928, 30102401)
- NR1I3 protein mutant form inhibits the reaction [1,4-bis(2-(3,5-dichloropyridyloxy))benzene results in increased expression of and affects the localization of YAP1 protein] (PMID 38128062)
- NR1I3 protein promotes the reaction [1,4-bis(2-(3,5-dichloropyridyloxy))benzene inhibits the reaction [Lithocholic Acid results in decreased expression of UGT1A1 mRNA]] (PMID 19196849)
- NR1I3 protein promotes the reaction [1,4-bis(2-(3,5-dichloropyridyloxy))benzene results in decreased expression of OPLAH mRNA] (PMID 19850644)
- NR1I3 protein promotes the reaction [1,4-bis(2-(3,5-dichloropyridyloxy))benzene results in decreased expression of PCSK4 mRNA] (PMID 22698814)
- NR1I3 protein promotes the reaction [1,4-bis(2-(3,5-dichloropyridyloxy))benzene results in decreased expression of PDK1 mRNA] (PMID 22698814)
- NR1I3 protein promotes the reaction [1,4-bis(2-(3,5-dichloropyridyloxy))benzene results in decreased expression of PF4 mRNA] (PMID 22698814)
- NR1I3 protein promotes the reaction [1,4-bis(2-(3,5-dichloropyridyloxy))benzene results in decreased expression of PIM3 mRNA] (PMID 19850644)
- NR1I3 protein promotes the reaction [1,4-bis(2-(3,5-dichloropyridyloxy))benzene results in decreased expression of SERPINA3K mRNA] (PMID 19850644)
- NR1I3 protein promotes the reaction [1,4-bis(2-(3,5-dichloropyridyloxy))benzene results in decreased expression of SIRT6 mRNA] (PMID 22698814)
- NR1I3 protein promotes the reaction [1,4-bis(2-(3,5-dichloropyridyloxy))benzene results in decreased expression of SLC22A7 mRNA] (PMID 19850644)
- NR1I3 protein promotes the reaction [1,4-bis(2-(3,5-dichloropyridyloxy))benzene results in decreased expression of SLC2A2 mRNA] (PMID 22698814)
- NR1I3 protein promotes the reaction [1,4-bis(2-(3,5-dichloropyridyloxy))benzene results in decreased expression of SLCO1A1 mRNA] (PMID 22698814)
- NR1I3 protein promotes the reaction [1,4-bis(2-(3,5-dichloropyridyloxy))benzene results in decreased expression of STEAP4 mRNA] (PMID 19850644)
- NR1I3 protein promotes the reaction [1,4-bis(2-(3,5-dichloropyridyloxy))benzene results in decreased expression of TSC22D1 mRNA] (PMID 19850644)
- NR1I3 protein promotes the reaction [1,4-bis(2-(3,5-dichloropyridyloxy))benzene results in increased expression of ORMDL3 mRNA] (PMID 19850644)
- NR1I3 protein promotes the reaction [1,4-bis(2-(3,5-dichloropyridyloxy))benzene results in increased expression of PCTP mRNA] (PMID 19850644)
- NR1I3 protein promotes the reaction [1,4-bis(2-(3,5-dichloropyridyloxy))benzene results in increased expression of PIK3CB mRNA] (PMID 22698814)
- NR1I3 protein promotes the reaction [1,4-bis(2-(3,5-dichloropyridyloxy))benzene results in increased expression of PLA2G6 mRNA] (PMID 19850644)
- NR1I3 protein promotes the reaction [1,4-bis(2-(3,5-dichloropyridyloxy))benzene results in increased expression of POR mRNA] (PMID 19850644)
- NR1I3 protein promotes the reaction [1,4-bis(2-(3,5-dichloropyridyloxy))benzene results in increased expression of SLCO1A4 mRNA] (PMID 19850644)
- NR1I3 protein promotes the reaction [1,4-bis(2-(3,5-dichloropyridyloxy))benzene results in increased expression of SQLE mRNA] (PMID 22698814)
- NR1I3 protein promotes the reaction [1,4-bis(2-(3,5-dichloropyridyloxy))benzene results in increased expression of SULT1D1 mRNA] (PMID 19850644)
- NR1I3 protein promotes the reaction [1,4-bis(2-(3,5-dichloropyridyloxy))benzene results in increased expression of TSKU mRNA] (PMID 19850644)
- NR1I3 results in increased susceptibility to 1,4-bis(2-(3,5-dichloropyridyloxy))benzene (PMID 21415305)
- 1,4-bis(2-(3,5-dichloropyridyloxy))benzene inhibits the reaction [[Progesterone co-treated with Estradiol] results in increased expression of PCK1 mRNA] (PMID 21768169)
- [1,4-bis(2-(3,5-dichloropyridyloxy))benzene co-treated with Pregnenolone Carbonitrile] results in increased expression of PCNA mRNA (PMID 23626729)
- 1,4-bis(2-(3,5-dichloropyridyloxy))benzene results in decreased expression of and results in decreased phosphorylation of PPARG protein (PMID 32123963)
- 1,4-bis(2-(3,5-dichloropyridyloxy))benzene affects the expression of and affects the phosphorylation of PPP1CA protein (PMID 32123963)
- 1,4-bis(2-(3,5-dichloropyridyloxy))benzene results in decreased expression of and results in decreased phosphorylation of PTEN protein (PMID 32123963)
- 1,4-bis(2-(3,5-dichloropyridyloxy))benzene affects the expression of and results in decreased phosphorylation of PTK2 protein (PMID 32123963)
- [1,4-bis(2-(3,5-dichloropyridyloxy))benzene co-treated with Pregnenolone Carbonitrile] results in increased expression of RAD51 mRNA (PMID 23626729)
- [1,4-bis(2-(3,5-dichloropyridyloxy))benzene co-treated with Pregnenolone Carbonitrile] results in increased expression of RAN mRNA (PMID 23626729)
- [Tetrachlorodibenzodioxin co-treated with 1,4-bis(2-(3,5-dichloropyridyloxy))benzene] results in increased phosphorylation of RB1 protein (PMID 20637255)
- [1,4-bis(2-(3,5-dichloropyridyloxy))benzene co-treated with Pregnenolone Carbonitrile] results in increased expression of RBL1 mRNA (PMID 23626729)
- 1,4-bis(2-(3,5-dichloropyridyloxy))benzene affects the expression of and results in increased phosphorylation of RPS6 protein (PMID 32123963)
- 1,4-bis(2-(3,5-dichloropyridyloxy))benzene inhibits the reaction [[Progesterone co-treated with Estradiol] results in increased expression of SCD1 mRNA] (PMID 21768169)
- [1,4-bis(2-(3,5-dichloropyridyloxy))benzene co-treated with Pregnenolone Carbonitrile] results in increased expression of SKP2 mRNA (PMID 23626729)
- [Lithocholic Acid co-treated with 1,4-bis(2-(3,5-dichloropyridyloxy))benzene] results in increased expression of SLC10A1 mRNA (PMID 18032408)
- 1,4-bis(2-(3,5-dichloropyridyloxy))benzene affects the expression of and affects the phosphorylation of SRC protein (PMID 32123963)
- 1,4-bis(2-(3,5-dichloropyridyloxy))benzene inhibits the reaction [[Progesterone co-treated with Estradiol] results in increased expression of SREBF1 mRNA] (PMID 21768169)
- 1,4-bis(2-(3,5-dichloropyridyloxy))benzene results in decreased expression of and affects the phosphorylation of STAT3 protein (PMID 32123963)
- [Lipopolysaccharides co-treated with 1,4-bis(2-(3,5-dichloropyridyloxy))benzene] results in increased expression of TNF mRNA (PMID 22466549)
- 1,4-bis(2-(3,5-dichloropyridyloxy))benzene inhibits the reaction [Lithocholic Acid results in decreased expression of UGT1A1 mRNA] (PMID 19196849)
- [1,4-bis(2-(3,5-dichloropyridyloxy))benzene co-treated with Diethylnitrosamine] results in increased expression of and affects the localization of YAP1 protein (PMID 21391223)
- 1,4-bis(2-(3,5-dichloropyridyloxy))benzene results in increased expression of and affects the localization of YAP1 protein (PMID 29893953, 38128062)
- YAP1 protein modified form results in increased susceptibility to 1,4-bis(2-(3,5-dichloropyridyloxy))benzene (PMID 21391223)

Effects on cell and tissue processes:
- 1,4-bis(2-(3,5-dichloropyridyloxy))benzene results in increased cell population proliferation, in Liver, Hepatocytes (PMID 23626729)
- 1,4-bis(2-(3,5-dichloropyridyloxy))benzene results in increased cell population proliferation, in Hepatocytes, Cell Line (PMID 31170421)
- Pregnenolone Carbonitrile promotes the reaction [1,4-bis(2-(3,5-dichloropyridyloxy))benzene results in increased cell population proliferation], in Liver, Hepatocytes (PMID 23626729)
- 1,4-bis(2-(3,5-dichloropyridyloxy))benzene results in increased collagen biosynthetic process, in Mammary Glands, Animal, Adipose Tissue (PMID 29550551)
- 1,4-bis(2-(3,5-dichloropyridyloxy))benzene results in decreased gluconeogenesis, in Plasma (PMID 27180240)
- 1,4-bis(2-(3,5-dichloropyridyloxy))benzene results in decreased gluconeogenesis, in Mammary Glands, Animal (PMID 29550551)
- NR1I3 protein affects the reaction [1,4-bis(2-(3,5-dichloropyridyloxy))benzene results in decreased gluconeogenesis], in Plasma (PMID 27180240)
- 1,4-bis(2-(3,5-dichloropyridyloxy))benzene affects the reaction [NR1I3 protein affects lipid biosynthetic process], in Liver (PMID 27180240)
- 1,4-bis(2-(3,5-dichloropyridyloxy))benzene results in decreased lipid biosynthetic process, in Mammary Glands, Animal (PMID 29550551)
- 1,4-bis(2-(3,5-dichloropyridyloxy))benzene results in increased lipid biosynthetic process, in Liver (PMID 27180240)
- NR1I3 protein affects the reaction [1,4-bis(2-(3,5-dichloropyridyloxy))benzene results in increased lipid biosynthetic process], in Liver (PMID 27180240)
- [[[1,4-bis(2-(3,5-dichloropyridyloxy))benzene results in increased activity of NR1I3 protein] which results in increased expression of CYP3A4 protein] which results in increased susceptibility to Cobicistat] which results in increased positive regulation of cell death, in Liver, Hepatocytes (PMID 33629115)
- 1,4-bis(2-(3,5-dichloropyridyloxy))benzene results in increased positive regulation of cell population proliferation, in Liver, Hepatocytes (PMID 29893953)
- Verteporfin inhibits the reaction [1,4-bis(2-(3,5-dichloropyridyloxy))benzene results in increased positive regulation of cell population proliferation], in Hepatocytes (PMID 29893953)
- YAP1 protein affects the reaction [1,4-bis(2-(3,5-dichloropyridyloxy))benzene results in increased positive regulation of cell population proliferation], in Hepatocytes (PMID 29893953)
- 1,4-bis(2-(3,5-dichloropyridyloxy))benzene results in increased positive regulation of cell size, in Liver, Hepatocytes (PMID 38710495)
- 1,4-bis(2-(3,5-dichloropyridyloxy))benzene results in increased positive regulation of hepatocyte proliferation, in Liver, Hepatocytes (PMID 29973476, 38128062)
- enilconazole promotes the reaction [1,4-bis(2-(3,5-dichloropyridyloxy))benzene results in increased positive regulation of hepatocyte proliferation], in Liver, Hepatocytes (PMID 29973476)
- NR1I3 gene mutant form inhibits the reaction [1,4-bis(2-(3,5-dichloropyridyloxy))benzene results in increased positive regulation of hepatocyte proliferation], in Liver, Hepatocytes (PMID 38128062)
- NR1I3 protein mutant form inhibits the reaction [1,4-bis(2-(3,5-dichloropyridyloxy))benzene results in increased positive regulation of hepatocyte proliferation], in Liver, Hepatocytes (PMID 38128062)
- 1,4-bis(2-(3,5-dichloropyridyloxy))benzene results in increased positive regulation of protein localization to nucleus, in Liver (PMID 31181217)
- [1,4-bis(2-(3,5-dichloropyridyloxy))benzene results in increased positive regulation of protein localization to nucleus] which affects the localization of NR1I3 protein, in Liver (PMID 31181217)
- NR1I3 gene mutant form inhibits the reaction [1,4-bis(2-(3,5-dichloropyridyloxy))benzene results in increased positive regulation of protein localization to nucleus], in Liver (PMID 31181217)
- NR1I3 gene mutant form inhibits the reaction [[1,4-bis(2-(3,5-dichloropyridyloxy))benzene results in increased positive regulation of protein localization to nucleus] which affects the localization of NR1I3 protein], in Liver (PMID 31181217)
- 1,4-bis(2-(3,5-dichloropyridyloxy))benzene affects regulation of chromatin organization, in Liver (PMID 29617930)
- 1,4-bis(2-(3,5-dichloropyridyloxy))benzene affects regulation of gene expression, in Liver (PMID 38710495)
- 1,4-bis(2-(3,5-dichloropyridyloxy))benzene affects regulation of peroxisome proliferator activated receptor signaling pathway, in Liver (PMID 27413110)
- 1,4-bis(2-(3,5-dichloropyridyloxy))benzene affects transcription initiation-coupled chromatin remodeling, in Liver (PMID 31236583)
- 1,4-bis(2-(3,5-dichloropyridyloxy))benzene results in decreased triglyceride biosynthetic process, in Plasma (PMID 27180240)
- 1,4-bis(2-(3,5-dichloropyridyloxy))benzene results in increased triglyceride biosynthetic process, in Liver (PMID 27180240)
- NR1I3 protein affects the reaction [1,4-bis(2-(3,5-dichloropyridyloxy))benzene results in decreased triglyceride biosynthetic process], in Plasma (PMID 27180240)
